Organism: Rhizobium rhizogenes (strain K84 / ATCC BAA-868) (Agrobacterium radiobacter)

Sub-pathway: 1-deoxy-D-xylulose 5-phosphate from D-glyceraldehyde 3-phosphate and pyruvate
Step 1 of 1: 1-deoxy-D-xylulose-5-phosphate synthase, gene dxs (Arad_1198), UniProt B9JAL7, EC 2.2.1.7
  D-glyceraldehyde 3-phosphate + pyruvate + H(+) = 1-deoxy-D-xylulose 5-phosphate + CO2 [RHEA:12605]
  Cofactors: Mg(2+), thiamine diphosphate
  Function: Catalyzes the acyloin condensation reaction between C atoms 2 and 3 of pyruvate and glyceraldehyde 3-phosphate to yield 1-deoxy-D-xylulose-5-phosphate (DXP).
  Evidence for the pathway: by sequence model

Pathway: 1-deoxy-D-xylulose 5-phosphate biosynthesis (metabolic intermediate biosynthesis) in Rhizobium rhizogenes (strain K84 / ATCC BAA-868) (Agrobacterium radiobacter).
